Reaction: L-1-Pyrroline-3-hydroxy-5-carboxylate + H2O <=> L-4-Hydroxyglutamate semialdehyde
KEGG reaction R04443

Equation
L-1-Pyrroline-3-hydroxy-5-carboxylate + H2O <=> L-4-Hydroxyglutamate semialdehyde

Compounds
* H2O (C00001, H2O)
* L-1-Pyrroline-3-hydroxy-5-carboxylate (C04281, C5H7NO3)
* L-4-Hydroxyglutamate semialdehyde (C05938, C5H9NO4)

Substrate-product pairs
* L-1-Pyrroline-3-hydroxy-5-carboxylate / L-4-Hydroxyglutamate semialdehyde (RC01156)

Pathways
* Arginine and proline metabolism (map00330)
* Metabolic pathways (map01100)
